A lipid-related gene of Rattus norvegicus (LIPID MAPS Proteome Database).

EC Number: 3.1.3.86
Summary: phosphatase involved in the inhibitory action of the mast cell function-associated antigen [RGD, Feb 2006]
Catalytic Activity: 1-phosphatidyl-1D-myo-inositol 3,4,5- triphosphate + H(2)O = 1-phosphatidyl-1D-myo-inositol 3,4- diphosphate + phosphate
Enzyme Regulation: Activated upon translocation to the sites of synthesis of PtdIns(3,4,5)P3 in the membrane
Function: Phosphatidylinositol (PtdIns) phosphatase that specifically hydrolyzes the 5-phosphate of phosphatidylinositol- 3,4,5-trisphosphate (PtdIns(3,4,5)P3) to produce PtdIns(3,4)P2, thereby negatively regulating the PI3K (phosphoinositide 3-kinase) pathways. Acts as a negative regulator of B-cell antigen receptor signaling. Mediates signaling from the FC-gamma-RIIB receptor (FCGR2B), playing a central role in terminating signal transduction from activating immune/hematopoietic cell receptor systems. Acts as a negative regulator of myeloid cell proliferation/survival and chemotaxis, mast cell degranulation, immune cells homeostasis, integrin alpha-IIb/beta-3 signaling in platelets and JNK signaling in B-cells. Regulates proliferation of osteoclast precursors, macrophage programming, phagocytosis and activation and is required for endotoxin tolerance. Involved in the control of cell-cell junctions, CD32a signaling in neutrophils and modulation of EGF-induced phospholipase C activity. Key regulator of neutrophil migration, by governing the formation of the leading edge and polarization required for chemotaxis. Modulates FCGR3/CD16-mediated cytotoxicity in NK cells. Mediates the activin/TGF-beta-induced apoptosis through its Smad-dependent expression. May also hydrolyze PtdIns(1,3,4,5)P4, and could thus affect the levels of the higher inositol polyphosphates like InsP6 (By similarity)
Ptm: Tyrosine phosphorylated by the members of the SRC family after exposure to a diverse array of extracellular stimuli such as cytokines, growth factors, antibodies, chemokines, integrin ligands and hypertonic and oxidative stress. Phosphorylated upon IgG receptor FCGR2B-binding
Similarity: Belongs to the inositol 1,4,5-trisphosphate 5- phosphatase family
Similarity: Contains 1 SH2 domain. {ECO:0000255 PROSITE- ProRule:PRU00191}.
Subcellular Location: Cytoplasm . Membrane {ECO:0000250}; Peripheral membrane protein . Note=Translocates to the plasma membrane when activated, translocation is probably due to different mechanisms depending on the stimulus and cell type. Partly translocated via its SH2 domain which mediates interaction with tyrosine phosphorylated receptors such as the FC-gamma-RIIB receptor (FCGR2B) or CD16/FCGR3. Tyrosine phosphorylation may also participate in membrane localization (By similarity)
Subunit: Interacts with tyrosine phosphorylated forms of SHC1, DOK1, DOK3, PTPN11/SHP-2, SLAMF1/CD150. Interacts with PTPN11 in response to IL-3. Interacts with receptors EPOR, MS4A2/FCER1B and FCER1G, FCGR2A, FCGR2B and FCGR3. Interacts with GRB2 and PLCG1. Interacts with tyrosine kinases SRC and TEC. Interacts with FCGR2A, leading to regulate gene expression during the phagocytic process. Interacts with c-Met/MET (By similarity). Interacts with MILR1 (tyrosine-phosphorylated). Can weakly interact (via NPXY motif 2) with DAB2 (via PID domain); the interaction is impaired by tyrosine phosphorylation of the NPXY motif. {ECO:0000250, ECO:0000269 PubMed:8910587}.
KEGG pathways: B cell receptor signaling pathway; Fc epsilon RI signaling pathway; Fc gamma R-mediated phagocytosis; Inositol phosphate metabolism; Phosphatidylinositol signaling system
GO function: inositol-4,5-bisphosphate 5-phosphatase activity (IDA)
GO process: apoptotic process (IEA); immune system process (IEA); phosphatidylinositol dephosphorylation (IEA)
GO component: actin filament (IDA); cortical cytoskeleton (IDA); cytosol (IDA); membrane (IEA)
Domains: Endonuclease/exonuclease/phosphatase; Inositol polyphosphate-related phosphatase; SH2 domain

Together, these records describe Inpp5d, inositol polyphosphate-5-phosphatase D (Rattus norvegicus).